Pathway: lipoprotein biosynthesis (diacylglyceryl transfer)
Organism: Clostridium perfringens (strain 13 / Type A)

Class: Protein modification

Member: Phosphatidylglycerol--prolipoprotein diacylglyceryl transferase 1, gene lgt1 (CPE0041), UniProt Q8XPC4, EC 2.5.1.145
  L-cysteinyl-[prolipoprotein] + a 1,2-diacyl-sn-glycero-3-phospho-(1'-sn-glycerol) = an S-1,2-diacyl-sn-glyceryl-L-cysteinyl-[prolipoprotein] + sn-glycerol 1-phosphate + H(+) [RHEA:56712]
  Location: Cell membrane; Multi-pass membrane protein
  Evidence for the pathway: by sequence model
Member: Phosphatidylglycerol--prolipoprotein diacylglyceryl transferase 2, gene lgt2 (CPE2514), UniProt Q8XHH1, EC 2.5.1.145
  L-cysteinyl-[prolipoprotein] + a 1,2-diacyl-sn-glycero-3-phospho-(1'-sn-glycerol) = an S-1,2-diacyl-sn-glyceryl-L-cysteinyl-[prolipoprotein] + sn-glycerol 1-phosphate + H(+) [RHEA:56712]
  Location: Cell membrane; Multi-pass membrane protein
  Evidence for the pathway: by sequence model
